SLC34A2-Bmi1-ABCC5 signalling pathway hypothesis diagram
Role of ABCC5 in cancer drug resistance and its potential as a therapeutic target. Yinlong Pan, et al. Front Cell Dev Biol. 2024;12(NA). PMC11573773, F2

SLC34A2-Bmi1-ABCC5 signalling pathway hypothesis diagram. Studies have shown that SLC34A2 is located upstream of Bmi1, and ABCC5 is a direct transcription target of Bmi1. Bmi1 directly binds to and activates the human ABCC5 promoter and promotes ABCC5 transcription (Ge et al., 2016). Overexpression of ABCC5 promotes drug efflux and induces chemical drug resistance. However, this study has not yet explained the mechanism by which SLC34A2 regulates Bmi1. Some articles have pointed out that SLC34A2 regulates Bmi1 through the Wnt/β-Catenin pathway to promote the tumorigenic ability and self-renewal ability of LCSCs (Jiang et al., 2016). Therefore, we hypothesized that β-Catenin accumulates in the cell and enters the nucleus after SLC34A2 activates the Wnt pathway, and binds to T-cell factor/lymphoid enhancer factor (TCF/LEF) to activate Bmi1 transcription under the combined action of multiple proteins

Text mining of the figure suggests these Homo sapiens genes: SLC34A2, ABCC5, BMI1
